MNXR164544: iron(III) salmochelin esterase

Reaction: H(+) + Fe(III)-{di[N-(2,3-dihydroxybenzoyl)-L-seryl]-N-(C-5-[deoxy-beta-D-glucosyl]-2,3-dihydroxybenzoyl)-L-serine} + H2O = N-(2,3-dihydroxybenzoyl)-L-serine + Fe(III)-{N-(2,3-dihydroxybenzoyl)-L-seryl-N-(C-5-[deoxy-beta-D-glucosyl]-2,3-dihydroxybenzoyl)-L-serine}
Mass and charge balanced.
Compounds:
- H(+) (MNXM1; mnx:PROTON), H, charge 1, SMILES [H+]
- Fe(III)-{di[N-(2,3-dihydroxybenzoyl)-L-seryl]-N-(C-5-[deoxy-beta-D-glucosyl]-2,3-dihydroxybenzoyl)-L-serine} (MNXM747346; chebi:143774), C36H32FeN3O21, charge -4, SMILES O=C1N[C@H](C(=O)[O-])COC(=O)[C@@H]2COC(=O)[C@H](CO)NC(=O)C3=C4O[Fe-3]56(OC7=CC([C@@H]8O[C@H](CO)[C@@H](O)[C@H](O)[C@H]8O)=CC1=C7O5)(OC4=CC=C3)OC1=CC=CC(=C1O6)C(=O)N2
- H2O (WATER; mnx:WATER), H2O, charge 0, SMILES [H]O[H]
- N-(2,3-dihydroxybenzoyl)-L-serine (MNXM729151; chebi:58154), C10H10NO6, charge -1, SMILES O=C(N[C@@H](CO)C(=O)[O-])C1=CC=CC(O)=C1O
- Fe(III)-{N-(2,3-dihydroxybenzoyl)-L-seryl-N-(C-5-[deoxy-beta-D-glucosyl]-2,3-dihydroxybenzoyl)-L-serine} (MNXM747347; chebi:143775), C26H25FeN2O16, charge -2, SMILES O=C1N[C@H](C(=O)[O-])COC(=O)[C@H](CO)NC(=O)C2=C3O[Fe-]4(OC5=CC([C@@H]6O[C@H](CO)[C@@H](O)[C@H](O)[C@H]6O)=CC1=C5O4)OC3=CC=C2
EC numbers: 3.1.1.109 (iron(III) salmochelin esterase)

The same reaction in each source database:
- MetaCyc RXN-20008: iron(III)-[monoglucosyl-(2,3-dihydroxybenzoylserine)3] complex + H2O + H+ => iron(III)-[salmochelin S1] complex + N-(2,3-dihydroxybenzoyl)-L-serine
- Rhea 60404: Fe(III)-{di[N-(2,3-dihydroxybenzoyl)-L-seryl]-N-(C-5-[deoxy-beta-D-glucosyl]-2,3-dihydroxybenzoyl)-L-serine} + H2O + H(+) = Fe(III)-{N-(2,3-dihydroxybenzoyl)-L-seryl-N-(C-5-[deoxy-beta-D-glucosyl]-2,3-dihydroxybenzoyl)-L-serine} + N-(2,3-dihydroxybenzoyl)-L-serine
